Growth Hormone Signaling Pathway (SMP0063807, PW064811)

Organism: Homo sapiens
Category: Protein Pathway / Growth Factor; Kinase Signaling; Gene Regulatory; Protein/Peptide Hormone-Mediated; Cellular Response

Summary:
Growth hormone is the hormone primarily responsible for body growth. Growth hormone (GH) binds membrane-bound growth hormone receptor (GHR) to activate and enhance the binding of JAK2. This stimulates phosphorylation of JAK2 and GHR. JAK2 initiates GH signal transduction. This activation initiates multiple signalling pathways: STAT transcription factors, activation of kinases, and insulin receptor pathways. GH stimulates Signal Transducer and Activator of Transcription (STAT) and its binding to Sis-inducible elements of the c-fos promoter. C-fos expression has input from multiple pathways. The serum response element binds serum response factors and other complex transcription factors regulated by GH via the MEK/ERK pathway. STAT 5 is also involved in the synthesis of many GH-sensitive genes. STAT proteins are phosphorylated and then released from the GH/JAK2 complex. Once released, they become dimers and move to the nucleus to bind binding sites in GH-regulated genes. STAT proteins may also dimerize with other transcription factors to regulate transcription. GH can stimulate glucose transport in the cell through JAK2 stimulation of IRS proteins that recruit PI3K to regulate glucose transport.

Reactions and transport:
1. Transport: Ribosomal protein S6 kinase alpha-1 (RPS6KA1) [Nucleus] => Ribosomal protein S6 kinase alpha-1 (RPS6KA1) [Cytoplasm]
2. Transport: Signal transducer and activator of transcription 5B (STAT5B) [Nucleus] => Signal transducer and activator of transcription 5B (STAT5B) [Cytoplasm]
3. Transport: Signal transducer and activator of transcription 5A (STAT5A) [Nucleus] => Signal transducer and activator of transcription 5A (STAT5A) [Cytoplasm]
4. Transport: Calcium [Extracellular Space] => Calcium [Cytoplasm]

Regulation:
Tyrosine-protein kinase JAK2 (JAK2) activates (+) STAT5A homodimer complex
Insulin activates Insulin receptor
Growth hormone 1 activates (+) Growth hormone receptor (GHR)
Mitogen-activated protein kinase (MAPK3, MAPK1) activates (+) Ribosomal protein S6 kinase alpha-1 (RPS6KA1)
PIP2 activates (+) PIP3
1-phosphatidylinositol 4,5-bisphosphate phosphodiesterase gamma-1 (PLCG1) activates (+) PIP2
PIP2 activates (+) Diacylglycerol
Water activates (+) PIP2
Diacylglycerol activates (+) Protein kinase C
Protein kinase C activates (+) STAT5A homodimer complex
Protein kinase C activates (+) Calcium
Protein kinase C activates (+) STAT5B homodimer complex
Growth hormone receptor (GHR) activates (+) Tyrosine-protein kinase JAK2 (JAK2)
protein tyrosine phosphatase, non-receptor type 6 inhibits (-) Tyrosine-protein kinase JAK2 (JAK2)
Suppressor of cytokine signaling 1 (SOCS1) inhibits (-) Tyrosine-protein kinase JAK2 (JAK2)
Tyrosine-protein kinase JAK2 (JAK2) activates (+) STAT5B homodimer complex
Tyrosine-protein kinase JAK2 (JAK2) activates (+) Insulin receptor substrate 1 (IRS1)
Insulin receptor substrate 1 (IRS1) activates (+) PI3K
D-Glucose activates (+) Solute carrier family 2, facilitated glucose transporter member 4 (SLC2A4)
PI3K activates (+) Solute carrier family 2, facilitated glucose transporter member 4 (SLC2A4)
Growth factor receptor-bound protein 2 (GRB2) activates (+) Son of sevenless homolog 1 (SOS1)
SHC-transforming protein 1 (SHC1) activates (+) Growth factor receptor-bound protein 2 (GRB2)
Son of sevenless homolog 1 (SOS1) activates (+) GTPase HRas (HRAS) with GTP
Active Dual specificity mitogen-activated protein kinase kinase 1 (MAP2K1) activates (+) Mitogen-activated protein kinase (MAPK3, MAPK1)
RAF proto-oncogene serine/threonine-protein kinase (RAF1) activates (+) Active Dual specificity mitogen-activated protein kinase kinase 1 (MAP2K1)
GTPase HRas (HRAS) with GTP activates (+) RAF proto-oncogene serine/threonine-protein kinase (RAF1)

Proteins:
Ribosomal protein S6 kinase alpha-1 (RPS6KA1, Q15418); Protein kinase C alpha type (PRKCA, P17252); Mitogen-activated protein kinase 1 (MAPK1, P28482); Growth factor receptor-bound protein 2 (GRB2, P62993); Tyrosine-protein kinase JAK2 (JAK2, O60674); Signal transducer and activator of transcription 5A (STAT5A, P42229); 1-phosphatidylinositol 4,5-bisphosphate phosphodiesterase gamma-1 (PLCG1, P19174); Signal transducer and activator of transcription 5B (STAT5B, P51692); Son of sevenless homolog 1 (SOS1, Q07889); Growth hormone receptor (GHR, P10912); Somatotropin (GH1, P01241); GTPase HRas (HRAS, P01112); Tyrosine-protein phosphatase non-receptor type 6 (PTPN6, P29350); Insulin (INS, P01308); Solute carrier family 2, facilitated glucose transporter member 4 (SLC2A4, P14672); Dual specificity mitogen-activated protein kinase kinase 1 (MAP2K1, Q02750); Mitogen-activated protein kinase 3 (MAPK3, P27361); SHC-transforming protein 1 (SHC1, P29353); Insulin receptor substrate 1 (IRS1, P35568); RAF proto-oncogene serine/threonine-protein kinase (RAF1, P04049); Suppressor of cytokine signaling 1 (SOCS1, O15524); PI3K; Insulin receptor (INSR, P06213)

Metabolites:
Calcium; D-Glucose; Diacylglycerol; PIP2; PIP3; Water

References:
PMID 26421979, PMID 24591628, PMID 15489334, PMID 14702039, PMID 2167438